alpha-N-acetylgalactosaminide alpha-2,6-sialyltransferase
Rhea reaction RHEA:11136

Enzyme classification: EC 2.4.3.3, alpha-N-acetylgalactosaminide alpha-2,6-sialyltransferase
Equation: a beta-D-galactosyl-(1->3)-N-acetyl-alpha-D-galactosaminyl derivative + CMP-N-acetyl-beta-neuraminate = a beta-D-galactosyl-(1->3)-[N-acetyl-alpha-neuraminyl-(2->6)]-N-acetyl-alpha-D-galactosaminyl derivative + CMP + H(+)
Left side:
- a beta-D-galactosyl-(1->3)-N-acetyl-alpha-D-galactosaminyl derivative [β-D-galactosyl-(1→3)-N-acetyl-α-D-galactosaminide]: CHEBI:133470; formula C14H24NO11R, charge 0; SMILES *O[C@H]1O[C@H](CO)[C@H](O)[C@H](O[C@@H]2O[C@H](CO)[C@H](O)[C@H](O)[C@H]2O)[C@H]1NC(C)=O
- CMP-N-acetyl-beta-neuraminate [CMP-N-acetyl-β-neuraminate(2−)]: CHEBI:57812; formula C20H29N4O16P, charge -2; SMILES CC(=O)N[C@H]1[C@H]([C@H](O)[C@H](O)CO)O[C@](OP(=O)([O-])OC[C@H]2O[C@@H](n3ccc(N)nc3=O)[C@H](O)[C@@H]2O)(C(=O)[O-])C[C@@H]1O
Right side:
- a beta-D-galactosyl-(1->3)-[N-acetyl-alpha-neuraminyl-(2->6)]-N-acetyl-alpha-D-galactosaminyl derivative [β-D-galactosyl-(1→3)-[N-acetyl-α-neuraminyl-(2→6)]-N-acetyl-α-D-galactosaminide(1−)]: CHEBI:140764; formula C25H40N2O19R, charge -1; SMILES *O[C@H]1O[C@H](CO[C@]2(C(=O)[O-])C[C@H](O)[C@@H](NC(C)=O)[C@H]([C@H](O)[C@H](O)CO)O2)[C@H](O)[C@H](O[C@@H]2O[C@H](CO)[C@H](O)[C@H](O)[C@H]2O)[C@H]1NC(C)=O
- CMP [cytidine 5'-monophosphate(2−)]: CHEBI:60377; formula C9H12N3O8P, charge -2; SMILES Nc1ccn([C@@H]2O[C@H](COP(=O)([O-])[O-])[C@@H](O)[C@H]2O)c(=O)n1
- H(+) [hydron]: CHEBI:15378; formula H, charge 1; SMILES [H+]
Reaction SMILES (left to right): *O[C@H]1O[C@H](CO)[C@H](O)[C@H](O[C@@H]2O[C@H](CO)[C@H](O)[C@H](O)[C@H]2O)[C@H]1NC(C)=O.[H][C@@]1([C@H](O)[C@H](O)CO)O[C@](OP(=O)([O-])OC[C@H]2O[C@@H](N3C=CC(N)=NC3=O)[C@H](O)[C@@H]2O)(C(=O)[O-])C[C@H](O)[C@H]1NC(C)=O>>*O[C@H]1O[C@H](CO[C@]2(C(=O)[O-])C[C@H](O)[C@@H](NC(C)=O)[C@]([H])([C@H](O)[C@H](O)CO)O2)[C@H](O)[C@H](O[C@@H]2O[C@H](CO)[C@H](O)[C@H](O)[C@H]2O)[C@H]1NC(C)=O.NC1=NC(=O)N([C@@H]2O[C@H](COP(=O)([O-])[O-])[C@@H](O)[C@H]2O)C=C1.[H+]
Status: approved, chemically balanced.
Gene Ontology function: GO:0001665 alpha-N-acetylgalactosaminide alpha-2,6-sialyltransferase activity
Cross-references: MetaCyc RXN-15270
General form of 2 reaction(s):
- a 3-O-[beta-D-galactosyl-(1->3)-N-acetyl-alpha-D-galactosaminyl]-L-threonyl-[protein] + CMP-N-acetyl-beta-neuraminate = a 3-O-{beta-D-galactosyl-(1->3)-[N-acetyl-alpha-neuraminosyl-(2->6)]-N-acetyl-alpha-D-galactosaminyl}-L-threonyl-[protein] + CMP + H(+) (RHEA:81651)
- a 3-O-[beta-D-galactosyl-(1->3)-N-acetyl-alpha-D-galactosaminyl]-L-seryl-[protein] + CMP-N-acetyl-beta-neuraminate = a 3-O-{beta-D-galactosyl-(1->3)-[N-acetyl-alpha-neuraminosyl-(2->6)]-N-acetyl-alpha-D-galactosaminyl}-L-seryl-[protein] + CMP + H(+) (RHEA:81655)

Enzymes curated in Swiss-Prot (6 proteins, 3 organisms):
- Gallus gallus (Chicken): ST6GALNAC1, Alpha-N-acetylgalactosaminide alpha-2,6-sialyltransferase 1 (Q92183; physiological direction left-to-right; experimental; PMID:8288607); ST6GALNAC2, Alpha-N-acetylgalactosaminide alpha-2,6-sialyltransferase 2 (Q92184; physiological direction left-to-right; experimental; PMID:8034663)
- Homo sapiens (Human): ST6GALNAC1, Alpha-N-acetylgalactosaminide alpha-2,6-sialyltransferase 1 (Q9NSC7; physiological direction left-to-right; experimental; PMID:16319059, PMID:35303419); ST6GALNAC2, Alpha-N-acetylgalactosaminide alpha-2,6-sialyltransferase 2 (Q9UJ37; physiological direction left-to-right; experimental; PMID:10742600, PMID:29251719)
- Mus musculus (Mouse): St6galnac2, Alpha-N-acetylgalactosaminide alpha-2,6-sialyltransferase 2 (P70277; physiological direction left-to-right; experimental; PMID:8662927); St6galnac1, Alpha-N-acetylgalactosaminide alpha-2,6-sialyltransferase 1 (Q9QZ39; physiological direction left-to-right; experimental; PMID:10788794)

Literature: PMID:10742600, PMID:8662927, PMID:29251719, PMID:447688
